# Doxycycline hyclate (USP)
KEGG drug D02129
Also called: Doxycycline hydrochloride hydrate (JP19); Doryx (TN); Lymepak (TN); Periostat (TN); Vibra-tabs (TN)

Properties:
  Formula: (C22H24N2O8)2. 2HCl. C2H6O. H2O
  Exact mass: 1024.3123
  Mol weight: 1025.87

Efficacy:
  Antibacterial, Protein biosynthesis inhibitor

Diseases:
  Rocky Mountain spotted fever
  Typhus fever
  Q fever
  Rickettsial pox
  Lymphogranuloma venereum
  Granuloma inguinale
  Gonorrhea
  Chancroid
  Psittacosis
  Relapsing fever
  Plague
  Tularemia
  Cholera
  Campylobacter fetus infections
  Brucellosis
  Bartonellosis
  Trachoma
  Anthrax
  Syphilis
  Yaws
  Listeriosis
  Vincent's infection
  Actinomycosis
  Amebiasis
  Malaria
  Lyme disease

Targets:
  30S ribosomal subunit

Pathways of the targets:
  Ribosome (ko03010)

Class:
  Antibacterial
  DG01197  Tetracycline antibiotic

Products:
  DOXY 100 (Fresenius Kabi USA), DOXY 100 (Fresenius Kabi USA), DOXY 100 (Fresenius Kabi USA), DOXY 100(TM) DOXYCYCLINE (HF Acquisition Co LLC), DOXYCYCLATE HYCLATE (REMEDYREPACK), DOXYCYCLINE (A-S Medication Solutions), DOXYCYCLINE (A-S Medication Solutions), DOXYCYCLINE (Acella Pharmaceuticals), DOXYCYCLINE (Amneal Pharmaceuticals LLC), DOXYCYCLINE (Asclemed USA), DOXYCYCLINE (Avenacy), DOXYCYCLINE (Bryant Ranch Prepack), DOXYCYCLINE (Camber Pharmaceuticals), DOXYCYCLINE (Cardinal Health 107), DOXYCYCLINE (Cranbury Pharmaceuticals), DOXYCYCLINE (Direct_Rx), DOXYCYCLINE (Dr. Reddy's Laboratories), DOXYCYCLINE (FOSUN PHARMA USA), DOXYCYCLINE (Gland Pharma Limited), DOXYCYCLINE (Henry Schein), DOXYCYCLINE (Hikma Pharmaceuticals USA), DOXYCYCLINE (JVET PHARMACEUTICALS LLC), DOXYCYCLINE (Lupin Pharmaceuticals), DOXYCYCLINE (Meitheal Pharmaceuticals), DOXYCYCLINE (Mylan Institutional LLC), DOXYCYCLINE (PD-Rx Pharmaceuticals), DOXYCYCLINE (PD-Rx Pharmaceuticals), DOXYCYCLINE (Par Health USA), DOXYCYCLINE (Piramal Critical Care), DOXYCYCLINE (Preferred Pharmaceuticals), DOXYCYCLINE (Proficient Rx LP), DOXYCYCLINE (REMEDYREPACK), DOXYCYCLINE (REMEDYREPACK), DOXYCYCLINE (REMEDYREPACK), DOXYCYCLINE (REMEDYREPACK), DOXYCYCLINE (ST. MARY'S MEDICAL PARK PHARMACY), DOXYCYCLINE (Steriscience Specialties Private Limited), DOXYCYCLINE (Zydus Lifesciences Limited), DOXYCYCLINE (Zydus Pharmaceuticals USA), DOXYCYCLINE HYCLATE (A-S Medication Solutions), DOXYCYCLINE HYCLATE (A-S Medication Solutions), DOXYCYCLINE HYCLATE (A-S Medication Solutions), DOXYCYCLINE HYCLATE (A-S Medication Solutions), DOXYCYCLINE HYCLATE (A-S Medication Solutions), DOXYCYCLINE HYCLATE (A-S Medication Solutions), DOXYCYCLINE HYCLATE (A-S Medication Solutions), DOXYCYCLINE HYCLATE (A-S Medication Solutions), DOXYCYCLINE HYCLATE (A-S Medication Solutions), DOXYCYCLINE HYCLATE (A-S Medication Solutions), DOXYCYCLINE HYCLATE (A-S Medication Solutions), DOXYCYCLINE HYCLATE (Actavis Pharma), DOXYCYCLINE HYCLATE (Actavis Pharma), DOXYCYCLINE HYCLATE (Advanced Rx Pharmacy of Tennessee), DOXYCYCLINE HYCLATE (Advanced Rx Pharmacy of Tennessee), DOXYCYCLINE HYCLATE (Advanced Rx Pharmacy of Tennessee), DOXYCYCLINE HYCLATE (Ajanta Pharma USA), DOXYCYCLINE HYCLATE (Ajanta Pharma USA), DOXYCYCLINE HYCLATE (Alembic Pharmaceuticals Limited), DOXYCYCLINE HYCLATE (Alembic Pharmaceuticals Limited), DOXYCYCLINE HYCLATE (Alembic Pharmaceuticals Limited), DOXYCYCLINE HYCLATE (Alembic Pharmaceuticals Limited), DOXYCYCLINE HYCLATE (Alembic Pharmaceuticals Limited), DOXYCYCLINE HYCLATE (Alembic Pharmaceuticals), DOXYCYCLINE HYCLATE (Alembic Pharmaceuticals), DOXYCYCLINE HYCLATE (Alembic Pharmaceuticals), DOXYCYCLINE HYCLATE (Alembic Pharmaceuticals), DOXYCYCLINE HYCLATE (Alembic Pharmaceuticals), DOXYCYCLINE HYCLATE (American Health Packaging), DOXYCYCLINE HYCLATE (American Health Packaging), DOXYCYCLINE HYCLATE (Amneal Pharmaceuticals NY LLC), DOXYCYCLINE HYCLATE (Asclemed USA), DOXYCYCLINE HYCLATE (Asclemed USA), DOXYCYCLINE HYCLATE (AvPAK), DOXYCYCLINE HYCLATE (Bryant Ranch Prepack), DOXYCYCLINE HYCLATE (Bryant Ranch Prepack), DOXYCYCLINE HYCLATE (Bryant Ranch Prepack), DOXYCYCLINE HYCLATE (Bryant Ranch Prepack), DOXYCYCLINE HYCLATE (Bryant Ranch Prepack), DOXYCYCLINE HYCLATE (Bryant Ranch Prepack), DOXYCYCLINE HYCLATE (Bryant Ranch Prepack), DOXYCYCLINE HYCLATE (Bryant Ranch Prepack), DOXYCYCLINE HYCLATE (Bryant Ranch Prepack), DOXYCYCLINE HYCLATE (Bryant Ranch Prepack), DOXYCYCLINE HYCLATE (Bryant Ranch Prepack), DOXYCYCLINE HYCLATE (Bryant Ranch Prepack), DOXYCYCLINE HYCLATE (Bryant Ranch Prepack), DOXYCYCLINE HYCLATE (Bryant Ranch Prepack), DOXYCYCLINE HYCLATE (Bryant Ranch Prepack), DOXYCYCLINE HYCLATE (Cardinal Health 107), DOXYCYCLINE HYCLATE (Chartwell RX), DOXYCYCLINE HYCLATE (Chartwell RX), DOXYCYCLINE HYCLATE (Coupler LLC), DOXYCYCLINE HYCLATE (Coupler LLC), DOXYCYCLINE HYCLATE (Cranbury Pharmaceuticals), DOXYCYCLINE HYCLATE (DIRECT RX), DOXYCYCLINE HYCLATE (Diirect_rx), DOXYCYCLINE HYCLATE (Direct_Rx), DOXYCYCLINE HYCLATE (EPIC PHARMA), DOXYCYCLINE HYCLATE (Epic Pharma), DOXYCYCLINE HYCLATE (Golden State Medical Supply), DOXYCYCLINE HYCLATE (HAWAII REPACK), DOXYCYCLINE HYCLATE (Health Department), DOXYCYCLINE HYCLATE (Heritage Pharmaceuticals Inc. d/b/a Avet Pharmaceuticals), DOXYCYCLINE HYCLATE (Hikma Pharmaceuticals USA), DOXYCYCLINE HYCLATE (Hikma Pharmaceuticals USA), DOXYCYCLINE HYCLATE (JG Pharma), DOXYCYCLINE HYCLATE (Larken Laboratories), DOXYCYCLINE HYCLATE (Lupin Pharmaceuticals), DOXYCYCLINE HYCLATE (Lupin Pharmaceuticals), DOXYCYCLINE HYCLATE (Macleods Pharmaceuticals Limited), DOXYCYCLINE HYCLATE (Macleods Pharmaceuticals Limited), DOXYCYCLINE HYCLATE (Major Pharmaceuticals), DOXYCYCLINE HYCLATE (Major Pharmaceuticals), DOXYCYCLINE HYCLATE (Mayne Pharma Commercial LLC), DOXYCYCLINE HYCLATE (NCS HealthCare of KY), DOXYCYCLINE HYCLATE (Northwind Health Company), DOXYCYCLINE HYCLATE (Northwind Health Company), DOXYCYCLINE HYCLATE (Novel Laboratories), DOXYCYCLINE HYCLATE (NuCare Pharmaceuticals), DOXYCYCLINE HYCLATE (NuCare Pharmaceuticals), DOXYCYCLINE HYCLATE (NuCare Pharmaceuticals), DOXYCYCLINE HYCLATE (NuCare Pharmaceuticals), DOXYCYCLINE HYCLATE (NuCare Pharmaceuticals), DOXYCYCLINE HYCLATE (NuCare Pharmaceuticals), DOXYCYCLINE HYCLATE (NuCare Pharmaceuticals), DOXYCYCLINE HYCLATE (NuCare Pharmaceuticals), DOXYCYCLINE HYCLATE (PD-Rx Pharmaceuticals), DOXYCYCLINE HYCLATE (PD-Rx Pharmaceuticals), DOXYCYCLINE HYCLATE (PD-Rx Pharmaceuticals), DOXYCYCLINE HYCLATE (PD-Rx Pharmaceuticals), DOXYCYCLINE HYCLATE (PD-Rx Pharmaceuticals), DOXYCYCLINE HYCLATE (PD-Rx Pharmaceuticals), DOXYCYCLINE HYCLATE (PD-Rx Pharmaceuticals), DOXYCYCLINE HYCLATE (PD-Rx Pharmaceuticals), DOXYCYCLINE HYCLATE (PD-Rx Pharmaceuticals), DOXYCYCLINE HYCLATE (PURACAP LABORATORIES LLC DBA BLU PHARMACEUTICALS), DOXYCYCLINE HYCLATE (Proficient Rx LP), DOXYCYCLINE HYCLATE (Proficient Rx LP), DOXYCYCLINE HYCLATE (Proficient Rx LP), DOXYCYCLINE HYCLATE (Proficient Rx LP), DOXYCYCLINE HYCLATE (Proficient Rx LP), DOXYCYCLINE HYCLATE (Proficient Rx LP), DOXYCYCLINE HYCLATE (Proficient Rx LP), DOXYCYCLINE HYCLATE (Proficient Rx LP), DOXYCYCLINE HYCLATE (Proficient Rx LP), DOXYCYCLINE HYCLATE (QPharma), DOXYCYCLINE HYCLATE (Quality Care Products), DOXYCYCLINE HYCLATE (REMEDYREPACK), DOXYCYCLINE HYCLATE (REMEDYREPACK), DOXYCYCLINE HYCLATE (REMEDYREPACK), DOXYCYCLINE HYCLATE (REMEDYREPACK), DOXYCYCLINE HYCLATE (REMEDYREPACK), DOXYCYCLINE HYCLATE (REMEDYREPACK), DOXYCYCLINE HYCLATE (REMEDYREPACK), DOXYCYCLINE HYCLATE (REMEDYREPACK), DOXYCYCLINE HYCLATE (RedPharm Drug), DOXYCYCLINE HYCLATE (Redpharm Drug), DOXYCYCLINE HYCLATE (Redpharm Drug), DOXYCYCLINE HYCLATE (Redpharm Drug), DOXYCYCLINE HYCLATE (Redpharm Drug), DOXYCYCLINE HYCLATE (Slate Run Pharmaceuticals), DOXYCYCLINE HYCLATE (Solco Healthcare US LLC), DOXYCYCLINE HYCLATE (Sonoma Pharmaceuticals), DOXYCYCLINE HYCLATE (Sportpharm LLC), DOXYCYCLINE HYCLATE (Sportpharm LLC), DOXYCYCLINE HYCLATE (St. Mary's Medical Park Pharmacy), DOXYCYCLINE HYCLATE (Strides Pharma Science Limited), DOXYCYCLINE HYCLATE (Strides Pharma Science Limited), DOXYCYCLINE HYCLATE (Sun Pharmaceutical Industries), DOXYCYCLINE HYCLATE (Sun Pharmaceutical Industries), DOXYCYCLINE HYCLATE (Unit Dose Solutions), DOXYCYCLINE HYCLATE (Viona Pharmaceuticals), DOXYCYCLINE HYCLATE (Viona Pharmaceuticals), DOXYCYCLINE HYCLATE (Zhejiang Yongtai Pharmaceutical), DOXYCYCLINE HYCLATE (Zydus Lifesciences Limited), DOXYCYCLINE HYCLATE (Zydus Lifesciences Limited), DOXYCYCLINE HYCLATE (direct rx), TARGADOX (Journey Medical Corporation)

Classification:
  Anatomical Therapeutic Chemical (ATC) classification > A ALIMENTARY TRACT AND METABOLISM > A01 STOMATOLOGICAL PREPARATIONS > A01A STOMATOLOGICAL PREPARATIONS > A01AB Antiinfectives and antiseptics for local oral treatment > A01AB22 Doxycycline
  Anatomical Therapeutic Chemical (ATC) classification > J ANTIINFECTIVES FOR SYSTEMIC USE > J01 ANTIBACTERIALS FOR SYSTEMIC USE > J01A TETRACYCLINES > J01AA Tetracyclines > J01AA02 Doxycycline
  USP drug classification > Antibacterials > Tetracyclines > Doxycycline
  USP drug classification > Dental and Oral Agents > Doxycycline
  Therapeutic category of drugs in Japan > 6  Agents against pathologic organisms and parasites > 61  Antibiotics > 615  Acting mainly on gram-positive bacteria, gram-negative bacteria, rickettsia and chlamydia > 6152  Tetracycline antibiotics
  Drug groups > Antibacterial > DG01197  Tetracycline antibiotic > DG00008  Doxycycline
  Antimicrobials > Antibacterials > Protein biosynthesis inhibitor > Tetracycline
  Drugs listed in the Japanese Pharmacopoeia > Chemicals

Comment:
  Therapeutic category: 6152
  ATC code: A01AB22 J01AA02
  Chemical structure group: DG00008
  Product (DG00008): D00307<US> D02129<JP/US>

Cross-references:
  CAS: 24390-14-5
  PubChem: 7849190
  ChEBI: 34730
  LigandBox: D02129
  J-GLOBAL: J1.592.539F
